Clec3b (MGI:MGI:104540)
GO-CAM causal activity model. Organism: Mus musculus.

Annotated activities:
- Clec3b has calcium ion binding [author statement supported by traceable reference: PMID 11604516]
- Clec3b has carbohydrate binding [author statement supported by traceable reference: PMID 11604516]
- Clec3b acts causally upstream of or within skeletal system development [mutant phenotype: PMID 11604516]
Other statements:
- Clec3b (located in extracellular matrix) [author statement supported by traceable reference: PMID 11604516]
- Clec3b (located in extracellular region) [author statement supported by traceable reference: PMID 11604516]